npy8ar (ZFIN:ZDB-GENE-990415-175)
GO-CAM causal activity model. Organism: Danio rerio.

Annotated activities:
- npy8ar has neuropeptide binding [PMID 23508731]